OptFlux repository model iHZ565: Glycine, Serine, and Threonine Metabolism
Organism: Sinorhizobium meliloti 1021
22 reactions and 27 genes.

1. L-allo-Threonine Aldolase (THRA2r), EC 4.1.2.5
   L-Allo-threonine <-> Acetaldehyde + Glycine  (cytosol)
   Genes: SMc04029

2. Threonine Aldolase (THRAr), EC 4.1.2.5
   L-Threonine <-> Acetaldehyde + Glycine  (cytosol)
   Genes: SMc04029

3. Glycyl-tRNA synthetase (GLYTRS), EC 6.1.1.14
   ATP + Glycine + tRNA(Gly) -> AMP + Glycyl-tRNA(Gly) + Diphosphate  (cytosol)
   Genes: (SMc00851) and (SMc00855)

4. glycine C-acetyltransferase (GLYAT), EC 2.3.1.29
   Acetyl-CoA + Glycine <-> L-2-Amino-3-oxobutanoate + CoA  (cytosol)
   Genes: SMc01565

5. aspartate kinase, irreversible (ASPKi), EC 2.7.2.4
   L-Aspartate + ATP -> 4-Phospho-L-aspartate + ADP  (cytosol)
   Genes: SMc02438

6. aspartate-semialdehyde dehydrogenase, irreversible (ASADi), EC 1.2.1.11
   4-Phospho-L-aspartate + H+ + NADPH -> L-Aspartate 4-semialdehyde + NADP+ + Phosphate  (cytosol)
   Genes: SMc04410

7. homoserine dehydrogenase (NADPH) (HSDy), EC 1.1.1.3
   L-Homoserine + NADP+ <-> L-Aspartate 4-semialdehyde + H+ + NADPH  (cytosol)
   Genes: SMc00293

8. Cysteinyl-tRNA synthetase (CYSTRS), EC 6.1.1.16
   ATP + L-Cysteine + tRNA(Cys) -> AMP + L-Cysteinyl-tRNA(Cys) + Diphosphate  (cytosol)
   Genes: SMc02551

9. homoserine kinase (HSK), EC 2.7.1.39
   ATP + L-Homoserine -> ADP + H+ + O-Phospho-L-homoserine  (cytosol)
   Genes: SMc00017

10. threonine synthase (THRS), EC 4.2.3.1
   H2O + O-Phospho-L-homoserine -> Phosphate + L-Threonine  (cytosol)
   Genes: SMc00077

11. L-threonine deaminase (THRD_L), EC 4.3.1.19
   L-Threonine -> 2-Oxobutanoate + Ammonium  (cytosol)
   Genes: (SM_b20432) or (SMa1872) or (SMc00936)

12. L-threonine dehydrogenase (THRD), EC 1.1.1.103
   NAD+ + L-Threonine -> L-2-Amino-3-oxobutanoate + H+ + NADH  (cytosol)
   Genes: SMc01564

13. Threonyl-tRNA synthetase (THRTRS), EC 6.1.1.3
   ATP + L-Threonine + tRNA(Thr) -> AMP + Diphosphate + L-Threonyl-tRNA(Thr)  (cytosol)
   Genes: SMc01010

14. phosphoglycerate dehydrogenase reversible (PGCDr), EC 1.1.1.95
   3-Phospho-D-glycerate + NAD+ <-> 3-Phosphohydroxypyruvate + H+ + NADH  (cytosol)
   Genes: (SMa1347) or (SMc00641) or (SMc01622)

15. phosphoserine transaminase reversible (PSERTr), EC 2.6.1.52
   3-Phosphohydroxypyruvate + L-Glutamate <-> 2-Oxoglutarate + O-Phospho-L-serine  (cytosol)
   Genes: SMc00640

16. phosphoserine phosphatase (L-serine) (PSP_L), EC 3.1.3.3
   H2O + O-Phospho-L-serine -> Phosphate + L-Serine  (cytosol)
   Genes: SMc01494

17. cystathionine beta-synthase (CYSTS), EC 4.2.1.22
   L-Homocysteine + L-Serine -> L-Cystathionine + H2O  (cytosol)
   Genes: SMc04146

18. Seryl-tRNA synthetase (SERTRS), EC 6.1.1.11
   ATP + L-Serine + tRNA(Ser) -> AMP + Diphosphate + L-Seryl-tRNA(Ser)  (cytosol)
   Genes: SMc02064

19. L-serine deaminase (rev) (SERD_Lr), EC 4.3.1.17
   L-Serine <-> Ammonium + Pyruvate  (cytosol)
   Genes: SMc01256

20. CDP-diacylglycerol-serine O-phosphatidyltransferase (PSSYNi), EC 2.7.8.8
   CDPdiacylglycerol + L-Serine -> CMP + 2 H+ + Phosphatidylserine  (cytosol)
   Genes: SMc00552

21. phosphatidylserine decarboxylase (PSD-Rhizobium), EC 4.1.1.65
   H+ + Phosphatidylserine -> CO2 + Phosphatidylethanolamine  (cytosol)
   Genes: SMc00551

22. glycine hydroxymethyltransferase (GHMT2), EC 2.1.2.1
   L-Serine + 5,6,7,8-Tetrahydrofolate -> Glycine + H2O + 5,10-Methylenetetrahydrofolate  (cytosol)
   Genes: (SMa2135) or (SMc01770)

Genes: SMc04029, SMc04146, SMc04410, SMc00851, SMc00855, SM_b20432, SMa1872, SMc00936, SMc02064, SMc01494, SMc01256, SMc01565, SMc02438, SMc02551, SMc01564, SMc00017, SMc00640, SMc01010, SMc00077, SMa1347, SMc00641, SMc01622, SMc00552, SMc00551, SMc00293, SMa2135, SMc01770